Organism: Mus musculus

Receptors in cell-cell communication lists:
Adra2a (Alpha-2A adrenergic receptor): listed by OmniPath ligrecextra; PMID 32196115
Agtr1a (Type-1 angiotensin II receptor A): listed by OmniPath ligrecextra; stimulation; PMID 10193788, 15930094, 12006574, 16189514, 21464395, 9797979, 10993080, 17346243, 16597412
Agtr1b (Type-1 angiotensin II receptor B): listed by OmniPath ligrecextra; stimulation; PMID 10193788, 15930094, 12006574, 16189514, 21464395, 9797979, 10993080, 17346243, 16597412
Agtr2 (Type-2 angiotensin II receptor): listed by OmniPath ligrecextra; stimulation; PMID 21542804, 8242249, 17138938, 8185599, 20606419, 21464395, 2775266, 9797979, 29967536, 7850406, 8315512, 31899086, 15930094
G5E8D5: listed by OmniPath ligrecextra; PMID 32196115
Mas1 (Proto-oncogene Mas): listed by OmniPath ligrecextra; stimulation; PMID 12829792
Mtnr1a (Melatonin receptor type 1A): listed by OmniPath ligrecextra; PMID 32196115

Ligand: Q3UTR7